3,5,7,9,11,13,15,17,19-Nonaoxo-docosanoyl-[acp]
KEGG compound C12356

[Properties]
  Formula: C22H25O10SR

[Reactions]
  Butanoyl-CoA + 9 Malonyl-CoA + Acyl-carrier protein <=> 3,5,7,9,11,13,15,17,19-Nonaoxo-docosanoyl-[acp] + 9 CO2 + 9 CoA (R06645, EC 2.3.1.-)

[Pathways]
  Biosynthesis of type II polyketide backbone (map01056)

[Classification]
  Lipids > FA  Fatty acyls > FA07 Fatty esters > FA0706 Fatty acyl ACPs

[Comment]
  Generic compound in reaction hierarchy

[Cross-references]
  PubChem: 582746
  ChEBI: 31094
  LIPIDMAPS: LMFA07060029
